Coenzyme A biosynthesis in Parvibaculum lavamentivorans (strain DS-1 / DSM 13023 / NCIMB 13966)

Class: Cofactor biosynthesis

Sub-pathway: CoA from (R)-pantothenate
Step 1 of 5: Pantothenate kinase, gene coaA (Plav_1229), UniProt A7HSG6, EC 2.7.1.33
  (R)-pantothenate + ATP = (R)-4'-phosphopantothenate + ADP + H(+) [RHEA:16373]
  Location: Cytoplasm
  Evidence for the pathway: by sequence model
Step 4 of 5: Phosphopantetheine adenylyltransferase, gene coaD (Plav_3050), UniProt A7HXM4, EC 2.7.7.3
  (R)-4'-phosphopantetheine + ATP + H(+) = 3'-dephospho-CoA + diphosphate [RHEA:19801]
  Cofactors: Mg(2+)
  Location: Cytoplasm
  Evidence for the pathway: by sequence model
